Abcc1 (MGI:MGI:102676)
Organism: Mus musculus
Type: Gene Ontology causal activity model

Other statements:
- Abcc1 (located in plasma membrane) [direct assay: PMID 12951053]